RHEA:56864: coelimycin P1 polyketide synthase

Enzyme classification: EC 2.3.1.281, coelimycin P1 polyketide synthase
Equation: 6 malonyl-CoA + NADH + 5 NADPH + 12 H(+) = (2E,5S,6E,8E,10E)-5-hydroxydodeca-2,6,8,10-tetraenal + 6 CO2 + NAD(+) + 5 NADP(+) + 6 CoA + 4 H2O
Left side:
- 6 x malonyl-CoA [malonyl-CoA(5−)]: CHEBI:57384; formula C24H33N7O19P3S, charge -5; SMILES CC(C)(COP(=O)([O-])OP(=O)([O-])OC[C@H]1O[C@@H](n2cnc3c(N)ncnc32)[C@H](O)[C@@H]1OP(=O)([O-])[O-])[C@@H](O)C(=O)NCCC(=O)NCCSC(=O)CC(=O)[O-]
- NADH [NADH(2−)]: CHEBI:57945; formula C21H27N7O14P2, charge -2; SMILES NC(=O)C1=CN([C@@H]2O[C@H](COP(=O)([O-])OP(=O)([O-])OC[C@H]3O[C@@H](n4cnc5c(N)ncnc54)[C@H](O)[C@@H]3O)[C@@H](O)[C@H]2O)C=CC1
- 5 x NADPH [NADPH(4−)]: CHEBI:57783; formula C21H26N7O17P3, charge -4; SMILES NC(=O)C1=CN([C@@H]2O[C@H](COP(=O)([O-])OP(=O)([O-])OC[C@H]3O[C@@H](n4cnc5c(N)ncnc54)[C@H](OP(=O)([O-])[O-])[C@@H]3O)[C@@H](O)[C@H]2O)C=CC1
- 12 x H(+) [hydron]: CHEBI:15378; formula H, charge 1; SMILES [H+]
Right side:
- (2E,5S,6E,8E,10E)-5-hydroxydodeca-2,6,8,10-tetraenal: CHEBI:141054; formula C12H16O2, charge 0; SMILES C/C=C/C=C/C=C/[C@@H](O)C/C=C/C=O
- NAD(+) [NAD(1−)]: CHEBI:57540; formula C21H26N7O14P2, charge -1; SMILES NC(=O)c1ccc[n+]([C@@H]2O[C@H](COP(=O)([O-])OP(=O)([O-])OC[C@H]3O[C@@H](n4cnc5c(N)ncnc54)[C@H](O)[C@@H]3O)[C@@H](O)[C@H]2O)c1
- 6 x CO2 [carbon dioxide]: CHEBI:16526; formula CO2, charge 0; SMILES O=C=O
- 6 x CoA [coenzyme A(4−)]: CHEBI:57287; formula C21H32N7O16P3S, charge -4; SMILES CC(C)(COP(=O)([O-])OP(=O)([O-])OC[C@H]1O[C@@H](n2cnc3c(N)ncnc32)[C@H](O)[C@@H]1OP(=O)([O-])[O-])[C@@H](O)C(=O)NCCC(=O)NCCS
- 5 x NADP(+) [NADP(3−)]: CHEBI:58349; formula C21H25N7O17P3, charge -3; SMILES NC(=O)c1ccc[n+]([C@@H]2O[C@H](COP(=O)([O-])OP(=O)([O-])OC[C@H]3O[C@@H](n4cnc5c(N)ncnc54)[C@H](OP(=O)([O-])[O-])[C@@H]3O)[C@@H](O)[C@H]2O)c1
- 4 x H2O [water]: CHEBI:15377; formula H2O, charge 0; SMILES O
Reaction SMILES (left to right): CC(C)(COP(=O)([O-])OP(=O)([O-])OC[C@H]1O[C@@H](N2C=NC3=C2N=CN=C3N)[C@H](O)[C@@H]1OP(=O)([O-])[O-])[C@@H](O)C(=O)NCCC(=O)NCCSC(=O)CC(=O)[O-].CC(C)(COP(=O)([O-])OP(=O)([O-])OC[C@H]1O[C@@H](N2C=NC3=C2N=CN=C3N)[C@H](O)[C@@H]1OP(=O)([O-])[O-])[C@@H](O)C(=O)NCCC(=O)NCCSC(=O)CC(=O)[O-].CC(C)(COP(=O)([O-])OP(=O)([O-])OC[C@H]1O[C@@H](N2C=NC3=C2N=CN=C3N)[C@H](O)[C@@H]1OP(=O)([O-])[O-])[C@@H](O)C(=O)NCCC(=O)NCCSC(=O)CC(=O)[O-].CC(C)(COP(=O)([O-])OP(=O)([O-])OC[C@H]1O[C@@H](N2C=NC3=C2N=CN=C3N)[C@H](O)[C@@H]1OP(=O)([O-])[O-])[C@@H](O)C(=O)NCCC(=O)NCCSC(=O)CC(=O)[O-].CC(C)(COP(=O)([O-])OP(=O)([O-])OC[C@H]1O[C@@H](N2C=NC3=C2N=CN=C3N)[C@H](O)[C@@H]1OP(=O)([O-])[O-])[C@@H](O)C(=O)NCCC(=O)NCCSC(=O)CC(=O)[O-].CC(C)(COP(=O)([O-])OP(=O)([O-])OC[C@H]1O[C@@H](N2C=NC3=C2N=CN=C3N)[C@H](O)[C@@H]1OP(=O)([O-])[O-])[C@@H](O)C(=O)NCCC(=O)NCCSC(=O)CC(=O)[O-].NC(=O)C1=CN([C@@H]2O[C@H](COP(=O)([O-])OP(=O)([O-])OC[C@H]3O[C@@H](N4C=NC5=C4N=CN=C5N)[C@H](O)[C@@H]3O)[C@@H](O)[C@H]2O)C=CC1.NC(=O)C1=CN([C@@H]2O[C@H](COP(=O)([O-])OP(=O)([O-])OC[C@H]3O[C@@H](N4C=NC5=C4N=CN=C5N)[C@H](OP(=O)([O-])[O-])[C@@H]3O)[C@@H](O)[C@H]2O)C=CC1.NC(=O)C1=CN([C@@H]2O[C@H](COP(=O)([O-])OP(=O)([O-])OC[C@H]3O[C@@H](N4C=NC5=C4N=CN=C5N)[C@H](OP(=O)([O-])[O-])[C@@H]3O)[C@@H](O)[C@H]2O)C=CC1.NC(=O)C1=CN([C@@H]2O[C@H](COP(=O)([O-])OP(=O)([O-])OC[C@H]3O[C@@H](N4C=NC5=C4N=CN=C5N)[C@H](OP(=O)([O-])[O-])[C@@H]3O)[C@@H](O)[C@H]2O)C=CC1.NC(=O)C1=CN([C@@H]2O[C@H](COP(=O)([O-])OP(=O)([O-])OC[C@H]3O[C@@H](N4C=NC5=C4N=CN=C5N)[C@H](OP(=O)([O-])[O-])[C@@H]3O)[C@@H](O)[C@H]2O)C=CC1.NC(=O)C1=CN([C@@H]2O[C@H](COP(=O)([O-])OP(=O)([O-])OC[C@H]3O[C@@H](N4C=NC5=C4N=CN=C5N)[C@H](OP(=O)([O-])[O-])[C@@H]3O)[C@@H](O)[C@H]2O)C=CC1.[H+].[H+].[H+].[H+].[H+].[H+].[H+].[H+].[H+].[H+].[H+].[H+]>>C/C=C/C=C/C=C/[C@@H](O)C/C=C/C=O.O=C=O.O=C=O.O=C=O.O=C=O.O=C=O.O=C=O.NC(=O)C1=CC=C[N+]([C@@H]2O[C@H](COP(=O)([O-])OP(=O)([O-])OC[C@H]3O[C@@H](N4C=NC5=C4N=CN=C5N)[C@H](O)[C@@H]3O)[C@@H](O)[C@H]2O)=C1.NC(=O)C1=CC=C[N+]([C@@H]2O[C@H](COP(=O)([O-])OP(=O)([O-])OC[C@H]3O[C@@H](N4C=NC5=C4N=CN=C5N)[C@H](OP(=O)([O-])[O-])[C@@H]3O)[C@@H](O)[C@H]2O)=C1.NC(=O)C1=CC=C[N+]([C@@H]2O[C@H](COP(=O)([O-])OP(=O)([O-])OC[C@H]3O[C@@H](N4C=NC5=C4N=CN=C5N)[C@H](OP(=O)([O-])[O-])[C@@H]3O)[C@@H](O)[C@H]2O)=C1.NC(=O)C1=CC=C[N+]([C@@H]2O[C@H](COP(=O)([O-])OP(=O)([O-])OC[C@H]3O[C@@H](N4C=NC5=C4N=CN=C5N)[C@H](OP(=O)([O-])[O-])[C@@H]3O)[C@@H](O)[C@H]2O)=C1.NC(=O)C1=CC=C[N+]([C@@H]2O[C@H](COP(=O)([O-])OP(=O)([O-])OC[C@H]3O[C@@H](N4C=NC5=C4N=CN=C5N)[C@H](OP(=O)([O-])[O-])[C@@H]3O)[C@@H](O)[C@H]2O)=C1.NC(=O)C1=CC=C[N+]([C@@H]2O[C@H](COP(=O)([O-])OP(=O)([O-])OC[C@H]3O[C@@H](N4C=NC5=C4N=CN=C5N)[C@H](OP(=O)([O-])[O-])[C@@H]3O)[C@@H](O)[C@H]2O)=C1.CC(C)(COP(=O)([O-])OP(=O)([O-])OC[C@H]1O[C@@H](N2C=NC3=C2N=CN=C3N)[C@H](O)[C@@H]1OP(=O)([O-])[O-])[C@@H](O)C(=O)NCCC(=O)NCCS.CC(C)(COP(=O)([O-])OP(=O)([O-])OC[C@H]1O[C@@H](N2C=NC3=C2N=CN=C3N)[C@H](O)[C@@H]1OP(=O)([O-])[O-])[C@@H](O)C(=O)NCCC(=O)NCCS.CC(C)(COP(=O)([O-])OP(=O)([O-])OC[C@H]1O[C@@H](N2C=NC3=C2N=CN=C3N)[C@H](O)[C@@H]1OP(=O)([O-])[O-])[C@@H](O)C(=O)NCCC(=O)NCCS.CC(C)(COP(=O)([O-])OP(=O)([O-])OC[C@H]1O[C@@H](N2C=NC3=C2N=CN=C3N)[C@H](O)[C@@H]1OP(=O)([O-])[O-])[C@@H](O)C(=O)NCCC(=O)NCCS.CC(C)(COP(=O)([O-])OP(=O)([O-])OC[C@H]1O[C@@H](N2C=NC3=C2N=CN=C3N)[C@H](O)[C@@H]1OP(=O)([O-])[O-])[C@@H](O)C(=O)NCCC(=O)NCCS.CC(C)(COP(=O)([O-])OP(=O)([O-])OC[C@H]1O[C@@H](N2C=NC3=C2N=CN=C3N)[C@H](O)[C@@H]1OP(=O)([O-])[O-])[C@@H](O)C(=O)NCCC(=O)NCCS.[H]O[H].[H]O[H].[H]O[H].[H]O[H]
Status: approved, chemically balanced.
Cross-references: MetaCyc RXN-18628
Comment: Published in: Gomez-Escribano JP, Song L, Fox DJ, Yeo V, Bibb MJ, Challis GL Structure and biosynthesis of the unusual polyketide alkaloid coelimycin P1, a metabolic product of the cpk gene cluster of Streptomyces coelicolor M145. Chem. Sci. 3 (2012) 2716-2720. DOI:10.1039/C2SC20410J

Literature: PMID:28451186, PMID:17009021
